A drug group

The drug group described above: Pipoxolan
KEGG drug group DG02898

Members:
  D07369  Pipoxolan (INN)
  D05488  Pipoxolan hydrochloride (USAN)
